A KEGG ortholog group

[Functional classification]
- KEGG Orthology (KO) > Not Included in Pathway or Brite > Unclassified: metabolism > Enzymes with EC numbers
- Enzymes > 1. Oxidoreductases > 1.3  Acting on the CH-CH group of donors > 1.3.8  With a flavin as acceptor > 1.3.8.13  crotonobetainyl-CoA reductase

Name of this ortholog: crotonobetainyl-CoA dehydrogenase
KEGG ortholog K08297
Symbol: caiA
EC: 1.3.8.13

[Genes in model organisms]
- Escherichia coli K-12 MG1655: caiA

[Cross-references]
- COG: COG1960

[References]
- Roth S et al. Crotonobetaine reductase from Escherichia coli--a new inducible enzyme of anaerobic metabolization of L(-)-carnitine. Antonie Van Leeuwenhoek 65:63-9 (1994) PMID:8060125
- Preusser A et al. Crotonobetaine reductase from Escherichia coli consists of two proteins. Biochim Biophys Acta 1431:166-78 (1999) doi:10.1016/S0167-4838(99)00032-1
